Causal activity model. Organism: Xenopus laevis.

1. activity of pax8.L [PMID 25446030]
   is causally upstream of or within proximal tubule development [PMID 25446030]

2. activity of pax8.L [PMID 25446030]
   is causally upstream of or within cell proliferation involved in pronephros development [PMID 25446030]

3. activity of pax8.L [PMID 25446030]
   is causally upstream of or within step 4 (Wnt signaling pathway) [PMID 25446030]

4. Wnt signaling pathway
   occurs in: splanchnic layer of lateral plate mesoderm [PMID 25446030]

Gene products: pax8.L

Model: pax8.L role in pronephros development via Wnt signally pathway in Xenopus